MNXR183162: reaction in the MetaNetX namespace

Reaction: coumermycin A1 = 2 Pyrrole-2-carboxyl-[pcp] + Coumermycin D
Not balanced or not checked.
Compounds:
- coumermycin A1 (MNXM11161; chebi:3907), C55H59N5O20, charge 0, SMILES CO[C@@H]1[C@@H](OC(=O)C2=CC=C(C)N2)[C@@H](O)[C@H](OC2=CC=C3C(O)=C(NC(=O)C4=C(C)C(C(=O)NC5=C(O)C6=C(OC5=O)C(C)=C(O[C@@H]5OC(C)(C)[C@H](OC)[C@@H](OC(=O)C7=CC=C(C)N7)[C@H]5O)C=C6)=CN4)C(=O)OC3=C2C)OC1(C)C
- Pyrrole-2-carboxyl-[pcp] (MNXM165096; chebi:32078), C5H4NOS*, charge 0, SMILES [*]SC(=O)C1=CC=CN1
- Coumermycin D (MNXM7202; chebi:31434), C43H49N3O18, charge 0, SMILES CO[C@@H]1[C@@H](O)[C@@H](O)[C@H](OC2=CC=C3C(O)=C(NC(=O)C4=CNC(C(=O)NC5=C(O)C6=CC=C(O[C@@H]7OC(C)(C)[C@H](OC)[C@@H](O)[C@H]7O)C(C)=C6OC5=O)=C4C)C(=O)OC3=C2C)OC1(C)C

The same reaction in each source database:
- ModelSEED rxn39767: Coumermycin D + 2 Pyrrole-2-carboxyl-[pcp] = Coumermycin
